Curated chemical-gene interactions, Comparative Toxicogenomics Database
Organism: Homo sapiens

The compound results in increased expression of mRNA:
- B4GALT1, BBC3, BIRC3, CCL2, CCL20, CXCL1, CXCL2, EDN1, NFKBIE, OLR1, PDGFB, PLAU, TAP1, TNFAIP3, TNFRSF9, VCAM1 (PMID 35724838)
- GCLM, GSTP1, HMOX1, SRXN1, TXNRD1 (PMID 34480604)
- GCLC, NQO1, SLC47A1 (PMID 27480280)

The compound results in decreased activity of protein:
- ADRA1B, ADRA2C, AURKB, AVPR1A, CACNA1C, CHRM1, CHRM2, DRD1, DRD2, HRH1, HTR2A, HTR2C, OPRK1, OPRM1, PDE4B, TACR1 (PMID 28790194)

The compound results in decreased expression of mRNA:
- GCLC, GCLM, HMOX1, KEAP1, MAFG, NQO1, SLC3A2, SQSTM1, SRXN1, TRIB3, TXNRD1, VEGFA, ZFAND2A (PMID 35724838)
- FASN, THRSP (PMID 20372807)
- GSTA1 (PMID 34480604)

The compound affects the expression of mRNA:
- ANXA1, DNAJB1, EGLN3, GADD45A, GPX2, IL1R1, MAFG, RARA, SCARB1, SH3BP5, SQSTM1, ZFAND2A (PMID 34480604)
- PRKAG2 (PMID 35724838)

The compound results in decreased expression of protein:
- DRP1, MFN1, MFN2, PFKM, PKM, RPS6, SLC1A5 (PMID 35929395)
- LONP1, SIGMAR1 (PMID 36587836)
- CASP8 (PMID 25246272)

The compound results in increased expression of protein:
- DDIT3, HSPA5, SRXN1, TNFAIP3 (PMID 35724838)
- GCLC, NQO1, SLC47A1 (PMID 27480280)
- HMOX1, NFE2L2 (PMID 25246272)
- KEAP1 (PMID 27358234)

The compound results in decreased phosphorylation of protein:
- MTOR, RPS6KB1 (PMID 35929395)
- STAT3 (PMID 17363558)

The compound results in increased activity of protein:
- HSF1 (PMID 34170685)
- NQO1 (PMID 28790194)

The compound results in increased cleavage of protein:
- OPA1 (PMID 35929395)
- PARP1 (PMID 17363558)

The compound results in increased expression of:
- GCLM (PMID 21723306)

The compound results in increased phosphorylation of protein:
- GSK3B (PMID 25246272)

The compound results in increased localization of protein:
- NFE2L2 (PMID 21723306)

The compound results in decreased glycosylation of protein:
- SLC1A5 (PMID 35929395)

Interactions in context:
- the compound inhibits the reaction [Lipopolysaccharides results in increased expression of CCL18 mRNA] (PMID 26918785)
- the compound promotes the reaction [Lipopolysaccharides results in increased expression of CCR5 mRNA] (PMID 26918785)
- the compound inhibits the reaction [Lipopolysaccharides results in increased expression of CD163 mRNA] (PMID 26918785)
- the compound inhibits the reaction [Lipopolysaccharides results in increased expression of CD163 protein] (PMID 26918785)
- the compound inhibits the reaction [Lipopolysaccharides results in increased expression of CLEC10A mRNA] (PMID 26918785)
- ochratoxin A promotes the reaction [the compound results in increased expression of DDIT3 protein] (PMID 36587836)
- Ursolic Acid inhibits the reaction [ochratoxin A promotes the reaction [the compound results in increased expression of DDIT3 protein]] (PMID 36587836)
- the compound results in decreased expression of and results in decreased phosphorylation of EIF4EBP1 protein (PMID 35929395)
- GSK3B protein mutant form inhibits the reaction [the compound results in increased expression of HMOX1 protein] (PMID 25246272)
- GSK3B protein mutant form inhibits the reaction [the compound results in increased phosphorylation of GSK3B protein] (PMID 25246272)
- the compound inhibits the reaction [eriodictyol results in decreased expression of HMOX1 protein] (PMID 37020356)
- NFE2L2 protein affects the reaction [the compound results in increased expression of HMOX1 protein] (PMID 28790194)
- ochratoxin A promotes the reaction [the compound results in increased expression of HSPA5 protein] (PMID 36587836)
- the compound inhibits the reaction [IL1B protein results in increased expression of ICAM1 protein] (PMID 35724838)
- the compound inhibits the reaction [TNF protein results in increased expression of ICAM1 protein] (PMID 35724838)
- the compound inhibits the reaction [Lipopolysaccharides results in increased expression of and results in increased secretion of IL10 protein] (PMID 26918785)
- the compound inhibits the reaction [Lipopolysaccharides results in increased expression of IL10 mRNA] (PMID 26918785)
- the compound inhibits the reaction [IL1B protein affects the localization of NFKBIA protein] (PMID 35724838)
- the compound inhibits the reaction [IL1B protein affects the localization of RELA protein] (PMID 35724838)
- the compound inhibits the reaction [IL1B protein results in increased expression of TNFAIP3 protein] (PMID 35724838)
- the compound promotes the reaction [Lipopolysaccharides results in increased expression of and results in increased secretion of IL6 protein] (PMID 26918785)
- the compound inhibits the reaction [INS protein results in increased phosphorylation of RPS6 protein] (PMID 28790194)
- the compound promotes the reaction [Lipopolysaccharides results in increased expression of IRF5 mRNA] (PMID 26918785)
- the compound inhibits the reaction [Lipopolysaccharides results in increased expression of MRC1 protein] (PMID 26918785)
- the compound inhibits the reaction [eriodictyol results in decreased phosphorylation of NFE2L2 protein] (PMID 37020356)
- the compound results in increased expression of and affects the localization of NFE2L2 protein (PMID 35724838)
- NFE2L2 promotes the reaction [the compound results in increased expression of SRXN1 protein] (PMID 27358234)
- the compound inhibits the reaction [TNF protein affects the localization of NFKBIA protein] (PMID 35724838)
- the compound inhibits the reaction [eriodictyol results in decreased expression of NQO1 protein] (PMID 37020356)
- the compound inhibits the reaction [TNF protein affects the localization of RELA protein] (PMID 35724838)
- Ursolic Acid inhibits the reaction [the compound results in decreased expression of SIGMAR1 protein] (PMID 36587836)
- the compound inhibits the reaction [TNF protein results in increased expression of TNFAIP3 protein] (PMID 35724838)
- the compound promotes the reaction [Lipopolysaccharides results in increased expression of and results in increased secretion of TNF protein] (PMID 26918785)
- the compound promotes the reaction [Lipopolysaccharides results in increased expression of TNF mRNA] (PMID 26918785)
- the compound inhibits the reaction [Lipopolysaccharides results in increased expression of and results in increased secretion of VEGFA protein] (PMID 26918785)
- the compound inhibits the reaction [Lipopolysaccharides results in increased expression of VEGFA mRNA] (PMID 26918785)

Effects on cell and tissue processes:
- Acetylcysteine inhibits the reaction [the compound results in decreased cell population proliferation], in Pancreas, Cell Line, Tumor (PMID 35929395)
- the compound results in decreased cell population proliferation, in Pancreas, Cell Line, Tumor (PMID 35929395)
- the compound inhibits the reaction [eriodictyol results in decreased cellular metabolic process], in Ovary, Cell Line, Tumor (PMID 37020356)
- the compound inhibits the reaction [tert-Butylhydroperoxide results in decreased glutathione biosynthetic process], in Bronchi, Epithelial Cells (PMID 28790194)
- the compound affects glutathione metabolic process, in Retina, Cell Line, Tumor (PMID 25246272)
- the compound affects glutathione metabolic process, in Prostate, Cell Line, Tumor (PMID 25246272)
- [the compound affects glutathione metabolic process] which results in decreased abundance of Glutathione, in Retina, Cell Line, Tumor (PMID 25246272)
- [the compound affects glutathione metabolic process] which results in decreased abundance of Glutathione, in Prostate, Cell Line, Tumor (PMID 25246272)
- the compound inhibits the reaction [[eriodictyol results in increased lipid oxidation] which results in increased abundance of Malondialdehyde], in Ovary, Cell Line, Tumor (PMID 37020356)
- the compound results in decreased mitochondrion organization, in Lung, Epithelial Cells, Cell Line (PMID 28790194)
- the compound results in increased negative regulation of mitochondrial membrane potential, in Pancreas, Cell Line, Tumor (PMID 35929395)
- the compound results in increased positive regulation of apoptotic process, in Hep G2 Cells (PMID 35724838)
- IL1B protein inhibits the reaction [the compound results in increased positive regulation of apoptotic process], in Hep G2 Cells (PMID 35724838)
- TNF protein inhibits the reaction [the compound results in increased positive regulation of apoptotic process], in Hep G2 Cells (PMID 35724838)
- the compound inhibits the reaction [Cisplatin results in increased positive regulation of cell death], in Kidney Tubules, Proximal, Cells, Cultured (PMID 27480280)
- the compound results in increased positive regulation of cell death, in Retina, Cell Line, Tumor (PMID 25246272)
- GSK3B protein mutant form inhibits the reaction [the compound results in increased positive regulation of cell death], in Prostate, Cell Line, Tumor (PMID 25246272)
- the compound inhibits the reaction [Lipopolysaccharides results in increased positive regulation of interleukin-10 production], in Macrophages (PMID 26918785)
- the compound promotes the reaction [Lipopolysaccharides results in increased positive regulation of interleukin-6 production], in Macrophages (PMID 26918785)
- the compound results in increased positive regulation of necrotic cell death, in Hep G2 Cells (PMID 35724838)
- IL1B protein inhibits the reaction [the compound results in increased positive regulation of necrotic cell death], in Hep G2 Cells (PMID 35724838)
- TNF protein inhibits the reaction [the compound results in increased positive regulation of necrotic cell death], in Hep G2 Cells (PMID 35724838)
- the compound results in increased positive regulation of protein localization to nucleus, in Hep G2 Cells (PMID 35724838)
- [the compound results in increased positive regulation of protein localization to nucleus] which affects the localization of NFE2L2 protein, in Hep G2 Cells (PMID 35724838)
- the compound promotes the reaction [Lipopolysaccharides results in increased positive regulation of tumor necrosis factor production], in Macrophages (PMID 26918785)
- the compound inhibits the reaction [Lipopolysaccharides results in increased positive regulation of vascular endothelial growth factor production], in Macrophages (PMID 26918785)
- Acetylcysteine inhibits the reaction [the compound results in increased reactive oxygen species biosynthetic process], in Pancreas, Cell Line, Tumor (PMID 35929395)
- the compound results in increased reactive oxygen species biosynthetic process, in Pancreas, Cell Line, Tumor (PMID 35929395)
- the compound affects regulation of macrophage activation, in Macrophages (PMID 26918785)
- the compound affects regulation of membrane permeability, in Lung, Epithelial Cells, Cell Line (PMID 28790194)
- the compound inhibits the reaction [IL1B protein results in increased regulation of NIK/NF-kappaB signaling], in Bronchi, Epithelial Cells, Cell Line (PMID 28790194)
- the compound affects regulation of nucleus size, in Lung, Epithelial Cells, Cell Line (PMID 28790194)

Compound: bardoxolone methyl (MeSH C445068)
